SVF1 binds ceramide, is involved in sphingolipid biosynthesis, and localizes to the cis-Golgi and cytoplasm
GO-CAM causal activity model. Organism: Saccharomyces cerevisiae S288C.
Gene products: SVF1

Activities:
1. activity of SVF1 [mutant phenotype: PMID 36897280]
   is causally upstream of or within sphingolipid biosynthetic process [mutant phenotype: PMID 36897280]
2. ceramide binding, enabled by SVF1 [direct assay: PMID 36897280]
Other statements:
- SVF1
- SVF1 (located in cis-Golgi network) [direct assay: PMID 36897280]
- SVF1 (located in cytoplasm) [direct assay: PMID 36897280]
- molecular_function
- sphingolipid biosynthetic process